Organism: Homo sapiens

Complexes listed under this subunit:
1. [this subunit] x2 [PDB; PDB:4gnc, PDB:3g4h, PDB:3g4e, PDB:4gnb]
2. HT_DM_Cluster163: AK2, SLBP, [this subunit] [Compleat; PMID 22036573]

Subunit: RGN